ERCC5: pathway-derived functional interactions
Reactome functional interaction network. Organism: Homo sapiens.

- ERCC5 is functionally linked, without direction, to [same complex, shared input] AQR, CCNH, CDK7, CHD1L, CUL4A, CUL4B, DDB1, DDB2, ERCC1, ERCC2, ERCC3, ERCC4, ERCC6, ERCC8, GTF2H1, GTF2H2, GTF2H3, GTF2H4, GTF2H5, ISY1, MNAT1, PARP1, PCNA, POLD1, POLD2, POLD3, POLD4, POLK, POLR2A, POLR2B, POLR2C, POLR2D, POLR2E, POLR2F, POLR2G, POLR2H, POLR2I, POLR2J, POLR2K, POLR2L, PPIE, PRPF19, RBX1, RFC1, RFC2, RFC3, RFC4, RFC5, RPA1, RPA2, RPA3, RPS27A, TCEA1, UBA52, UBB, UBC, USP7, UVSSA, XAB2, XPA, ZNF830.